iCBG21FR (BioModels MODEL2102050001): G cgb01212
Organism: Corynebacterium glutamicum ATCC 13032
16 reactions and 6 genes.

- 3-Oxoadipyl-CoA + CoA => Succinyl-CoA + Acetyl-CoA in the cytosol. 3-oxoadipyl-CoA thiolase (EC 2.3.1.174, 2.3.1.16), encoded by lcl_NC_006958_1_prot_WP_003859251_1_2275. Rhea 19482, 19483; KEGG R00829; MetaNetX MNXR94967.
- 2 Acetyl-CoA <=> CoA + Acetoacetyl-CoA in the cytosol. Acetyl-CoA C-acetyltransferase (EC 2.3.1.9), encoded by lcl_NC_006958_1_prot_WP_003859251_1_2275. Rhea 21036, 21037; KEGG R00238; MetaNetX MNXR95194.
- Butanoyl-CoA + Acetyl-CoA <=> CoA + 3-Oxohexanoyl-CoA in the cytosol. Acetyl-CoA C-acyltransferase (butanoyl-CoA) (r) (EC 2.3.1.16, 2.3.1.9), encoded by lcl_NC_006958_1_prot_WP_003859251_1_2275. Rhea 31111, 31114; KEGG R01177; MetaNetX MNXR95196.
- 3 Malonyl-CoA + Acetyl-CoA + 6 NADPH + 8 H+ => 3 CO2 + 4 CoA + 6 NADP+ + Octanoate (n-C8:0) + 2 H2O in the cytosol. Fatty acid synthase  n C80   lumped reaction (EC 2.3.1.85), encoded by lcl_NC_006958_1_prot_WP_011015170_1_2374. MetaNetX MNXR99416.
- 2 NADPH + Malonyl-CoA + 3 H+ + Octanoate (n-C8:0) => Decanoate (n-C10:0) + CO2 + CoA + 2 NADP+ + H2O in the cytosol. Fatty acid synthase  n C100 (EC 2.3.1.85), encoded by lcl_NC_006958_1_prot_WP_011015170_1_2374. MetaNetX MNXR99382.
- Decanoate (n-C10:0) + Malonyl-CoA + 2 NADPH + 3 H+ => CO2 + CoA + Dodecanoate (n-C12:0) + 2 NADP+ + H2O in the cytosol. Fatty acid synthase  n C120 (EC 2.3.1.85), encoded by lcl_NC_006958_1_prot_WP_011015170_1_2374. MetaNetX MNXR99386.
- 2 NADPH + Malonyl-CoA + 3 H+ + Dodecanoate (n-C12:0) => 2 NADP+ + CoA + CO2 + H2O + Tetradecanoate (n-C14:0) in the cytosol. Fatty acid synthase  n C140 (EC 2.3.1.85), encoded by lcl_NC_006958_1_prot_WP_011015170_1_2374. MetaNetX MNXR99390.
- ATP + Tetradecanoate (n-C14:0) + CoA => Tetradecanoyl-CoA (n-C14:0CoA) + AMP + Diphosphate in the cytosol. Fatty acid  CoA ligase  tetradecanoate, encoded by lcl_NC_006958_1_prot_WP_003855494_1_390 or lcl_NC_006958_1_prot_WP_011013532_1_281. MetaNetX MNXR99145.
- 3 H+ + 2 NADPH + Malonyl-CoA + Tetradecanoate (n-C14:0) => CO2 + CoA + Hexadecanoate (n-C16:0) + 2 NADP+ + H2O in the cytosol. Fatty acid synthase  n C160 (EC 2.3.1.85), encoded by lcl_NC_006958_1_prot_WP_011015170_1_2374. MetaNetX MNXR99396.
- Hexadecanoate (n-C16:0) + ATP + CoA => Palmitoyl-CoA (n-C16:0CoA) + AMP + Diphosphate in the cytosol. Fatty acid  CoA ligase  hexadecanoate (EC 6.2.1.3), encoded by lcl_NC_006958_1_prot_WP_003855494_1_390 or lcl_NC_006958_1_prot_WP_003859440_1_2180 or lcl_NC_006958_1_prot_WP_011013532_1_281. Rhea 30751, 30752; KEGG R01280; MetaNetX MNXR99153.
- 2 NADPH + Hexadecanoate (n-C16:0) + Malonyl-CoA + 3 H+ => CO2 + CoA + Octadecanoate (n-C18:0) + H2O + 2 NADP+ in the cytosol. Fatty acid synthase  n C180 (EC 2.3.1.85), encoded by lcl_NC_006958_1_prot_WP_011015170_1_2374. MetaNetX MNXR99402.
- 4 H+ + 3 NADPH + Hexadecanoate (n-C16:0) + Malonyl-CoA + O2 => Octadecenoate (n-C18:1) + CO2 + CoA + 3 H2O + 3 NADP+ in the cytosol. Fatty acid synthase  n C181, encoded by lcl_NC_006958_1_prot_WP_011015170_1_2374. MetaNetX MNXR99406.
- ATP + Octadecenoate (n-C18:1) + CoA => Octadecenoyl-CoA (n-C18:1CoA) + AMP + Diphosphate in the cytosol. Fatty acid  CoA ligase  octadecenoate, encoded by lcl_NC_006958_1_prot_WP_003855494_1_390 or lcl_NC_006958_1_prot_WP_011013532_1_281. MetaNetX MNXR99168.
- Tetradecanoate (n-C14:0) + 3 NADPH + Malonyl-CoA + 4 H+ + O2 => CO2 + Hexadecenoate (n-C16:1) + 3 H2O + CoA + 3 NADP+ in the cytosol. Fatty acid synthase  n C161, encoded by lcl_NC_006958_1_prot_WP_011015170_1_2374. MetaNetX MNXR99400.
- ATP + Hexadecenoate (n-C16:1) + CoA => Hexadecenoyl-CoA (n-C16:1CoA) + AMP + Diphosphate in the cytosol. Fatty acid  CoA ligase  hexadecenoate, encoded by lcl_NC_006958_1_prot_WP_003855494_1_390 or lcl_NC_006958_1_prot_WP_011013532_1_281. MetaNetX MNXR99156.
- Propanoyl-CoA + ATP + Bicarbonate => H+ + ADP + (S)-Methylmalonyl-CoA + Phosphate in the cytosol. Propionyl-CoA carboxylase (EC 6.4.1.3), encoded by lcl_NC_006958_1_prot_WP_011013826_1_677. Rhea 23722, 23723; KEGG R01859; MetaNetX MNXR103100.

Genes: lcl_NC_006958_1_prot_WP_003859251_1_2275, lcl_NC_006958_1_prot_WP_003855494_1_390, lcl_NC_006958_1_prot_WP_011013532_1_281, lcl_NC_006958_1_prot_WP_003859440_1_2180, lcl_NC_006958_1_prot_WP_011015170_1_2374, lcl_NC_006958_1_prot_WP_011013826_1_677